AKT(PKB)-Bad signaling ( Insulin receptor signaling )

Organism: Homo sapiens
Source: INOH (Pathway Commons 12) MI0033643

References, PMID: 18372105, 18560018

Steps in order:

1. Phosphorylation
Reaction: Bad → Bad_p {phosphorylated at 136}
Location: cytosol
Enzyme or catalyst: Akt_p {phosphorylated at 308} [extrinsic component of cytoplasmic side of plasma membrane]
Where:
  Bad: any of BAD
  Bad_p: any of BAD
  Akt_p: family of Homo sapiens AKT1, AKT3, AKT2; Caenorhabditis elegans akt-1; Drosophila melanogaster Akt
References, PMID: 17604717, 18372105, 18560018, 17303468
Follows, from another pathway: AKT(PKB) activation signaling ( Insulin receptor signaling ); AKT(PKB)-TOR signaling ( Insulin receptor signaling )
Leads to: step 2

2. Binding
Reaction: Bad_p {phosphorylated at 136} + 14-3-3 → BAD_p:14-3-3
Location: cytosol
Where:
  14-3-3: family of Homo sapiens YWHAZ, YWHAE, YWHAH, YWHAQ, SFN, YWHAB, YWHAG; Caenorhabditis elegans par-5
  BAD_p:14-3-3 = complex of 14-3-3, Bad_p {phosphorylated at 136}
References, PMID: 18372105, 18560018

Genes (11): AKT1, AKT2, AKT3, BAD, SFN, YWHAB, YWHAE, YWHAG, YWHAH, YWHAQ, YWHAZ
Drosophila melanogaster genes: Akt
Caenorhabditis elegans genes: akt-1, par-5